Protein: NOX5 (NADPH oxidase 5)
Species: Homo sapiens
Database: PhosphoSitePlus regulatory sites
Protein type: EC 1.6.3.-; Membrane protein, integral; Membrane protein, multi-pass; Oxidoreductase
UniProt: Q96PH1-4

Modified sites with a known effect (6):
- S475 phosphorylation: WTNRLYEsFKASDPL | domain FAD_binding_8 | function: enzymatic activity, induced | note: ROS production | PMID 21642394
- Y476 phosphorylation: FHYRPGDyLYLNIPT | domain FAD_binding_8 | process: signaling pathway regulation | note: activation of Src, Pyk2-mediated phosphorylation of Nox5 | PMID 32792487
- Y478 phosphorylation: YRPGDYLyLNIPTIA | domain FAD_binding_8 | process: signaling pathway regulation | note: activation of Src, Pyk2-mediated phosphorylation of Nox5 | PMID 32792487
- S490 phosphorylation: GRGSKRLsRSVTMRK | domain FAD_binding_8 | function: activity, induced; enzymatic activity, induced | PMID 24505490; 24992705
- T494 phosphorylation: KRLSRSVtMRKSQRS | domain FAD_binding_8 | function: activity, induced; enzymatic activity, induced | PMID 17164239; 24505490; 24992705
- S498 phosphorylation: RSVTMRKsQRSSKGS | domain FAD_binding_8 | function: activity, induced; enzymatic activity, induced | PMID 17164239; 21297032; 24505490; 24992705
